EC 3.2.1.4: cellulase (BRENDA) (part 40 of 49)
Reaction: endohydrolysis of (1->4)-beta-D-glucosidic linkages in cellulose, lichenin and cereal beta-D-glucans

Thermal stability (continued):
- 70 °C (t1/2: 15 min, fusion enzyme (EG-M-Xyn) of endoglucanase (cellulase) from Teleogryllus emma and xylanase from Thermomyces lanuginosus, endoglucanase activity); Teleogryllus emma [Chen 2018b]
- 70 °C (t1/2: 231 min, fusion enzyme (EG-M-Xyn) of endoglucanase (cellulase) from Teleogryllus emma and xylanase from Thermomyces lanuginosus, xylanase activity); Teleogryllus emma [Chen 2018b]
- 70 °C (wild-type enzyme loses about 50% of initial activity, mutant enzyme D58A loses about 20% of initial activity, mutant enymes D58A, Y206F and Y318A nearly completely lose activity); Thermobifida fusca [Zhou 2004]
- 72 °C (melting temperature); Neurospora crassa [Kadowaki 2015]
- 74.5 °C (melting temperature, deglycosylated wild-type); Rasamsonia emersonii [Voutilainen 2010]
- 75 °C (72 h, presence of 0.1% Tween 20, 75% of initial activity); Alicyclobacillus vulcanalis [Boyce 2015]
- 75 °C (CelDR retains 70% of its maximum activity at 75°C after incubation for 30 min); Bacillus subtilis [Li 2008b]
- 75 °C (about 20% loss of activity after 30 min, about 50% loss of activity after 2 h, 51000 Da subunit from the multicomponent cellulase complexes); Acetivibrio thermocellus [Mori 1992]
- 75 °C (avicelase activity, 20% residual activity); Humicola insolens [Hayashida 1980]
- 75 °C (denaturation, presence of tris-(2-hydroxyethyl)-methylammonium methylsulfate); Aspergillus niger [Bose 2011]
- 75 °C (half-life: endocellulases I (104 min), endocellulases II (93 min), endocellulases III (75 min), endocellulases IV (66 min)); Rasamsonia emersonii [Moloney 1985]
- 75 °C (less than 10% of the cellulolytic ativities remain after 1 h); Thermoascus aurantiacus [Shepherd 1988]
- 75 °C (melting temperature, wild-type); Rasamsonia emersonii [Voutilainen 2010]
- 75 °C (pH 5, half-life: 2-4 h); Rasamsonia emersonii [Coughlan 1988b]
- 75 °C (purified recombinant His-tagged enzyme, pH 6.0, completely stable for 48 h); uncultured archaeon [Suleiman 2019]
- 75 °C (purified recombinant enzyme, completely stable for 1 h, and 98% activity remaining after 2 h); Saccharolobus shibatae [Boyce 2018]
- 76 °C (Tm of enzyme MgCel6A); uncultured bacterium [Jensen 2018]
- 78.1 °C (Tm of the recombinant deglycosylated wild-type enzyme); Rasamsonia emersonii [Zheng 2018]
- 78.5 °C (melting temperature, mutant N54C/P191C); Rasamsonia emersonii [Voutilainen 2010]
- 79 °C (melting temperature of wild-type enzyme CtGH5); Acetivibrio thermocellus [Nath 2019]
- 79 °C (melting temperature, mutant T243C/A375C); Rasamsonia emersonii [Voutilainen 2010]
- 79 °C (wild-type, 10 min, 50% loss of activity); Geobacillus sp., Bacillus subtilis [Chang 2016]
- 80 °C (1 h, 50% residual activity); Rasamsonia emersonii [Wang 2014]
- 80 °C (1 h, 66% residual activity); Thermochaetoides thermophila [Zhou 2017]
- 80 °C (1 h, enzyme retains more than 50% of its activity); Syncephalastrum racemosum [Wonganu 2008]
- 80 °C (10 min, 21% residual activity); Photobacterium panuliri [Deep 2016]
- 80 °C (10 min, complete inactivation); Aspergillus niger, Irpex lacteus [Okada 1988, Okada 1985, Kanda 1976]
- 80 °C (15 min, 10% loss of activity); Acetivibrio thermocellus [Romaniec 1992]
- 80 °C (15 min, 71% residual activity); Thermochaetoides thermophila [Raza 2009]
- 80 °C (2 h, stable); Aquifex aeolicus [Kim 2000]
- 80 °C (2 h, the wild-type enzyme retains no activity, the enzyme mutants retain 15% and 22% activity, respectively); Talaromyces verruculosus [Bashirova 2019]
- 80 °C (2.5 h, 80% residual activity); Thermothielavioides terrestris [Gao 2017]
- 80 °C (24 h incubation, enzyme retains more than 60% activity); Haloarcula sp. [Li 2013a]
- 80 °C (30 min, 29% residual activity); Bacillus subtilis [Rawat 2012]
- 80 °C (30 min, 50% loss of activity); Fusarium verticillioides [Matsumoto 1974]
- 80 °C (30 min, 80% loss of activity); Niallia circulans [Kim 1995]
- 80 °C (40 min, about 80% loss of activity); Bacillus sp. (in: Bacteria) [Kim 2005]
- 80 °C (60 min, 70% of maximum activity); uncultured bacterium [Zhao 2015]
- 80 °C (60 min, 70% residual activity); Melanocarpus albomyces [Miettinen-Oinonen 2004b]
- 80 °C (60 min, enzyme retains 61.3% of its initial activity, endoglucanase activity); Thermochaetoides thermophila [Hua 2018]
- 80 °C (60 min, enzyme retains about 50% of its initial activity, xylanase ativity); Thermochaetoides thermophila [Hua 2018]
- 80 °C (8 h, 80% residual activity, mutant E225H-K207G); Thermotoga maritima [Zhang 2015b]
- 80 °C (8 h, 90% residual activity, mutant E225H-K207G-D37V); Thermotoga maritima [Zhang 2015b]
- 80 °C (CBH6A and EgGH45, 80% activity for 10 min); Phialophora sp. CGMCC 3328 [Zhao 2012]
- 80 °C (CMCase, 10% activity remaining after 1 day); Bacillus sp. (in: Bacteria) [Rastogi 2010]
- 80 °C (CMCase, complete loss of activity after 21 days); Geobacillus sp. [Rastogi 2010]
- 80 °C (M44-11 mutant shows higher stability than others and retains more than 50% of its activity after incubation at 80°C for 1 h); Bacillus subtilis [Lin 2009]
- 80 °C (half-life 1.9 h); Trichoderma reesei [Kupski 2014]
- 80 °C (half-life 24 min); Thermochaetoides thermophila [Li 2003b]
- 80 °C (half-life 77 h); Rhizopus arrhizus [Kupski 2014]
- 80 °C (half-life: 24 min); Thermochaetoides thermophila [Li 2003a]
- 80 °C (half-life: 8 h at pH 1.8, 160 min at pH 1. At neutral pH, the thermal inactivation rate is nearly two orders of magnitude higher than at pH 1.8); Saccharolobus solfataricus [Huang 2005a]
- 80 °C (melting temperature, mutant G4C/A72C); Rasamsonia emersonii [Voutilainen 2010]
- 80 °C (pH 1.8, half-life 8 h); Saccharolobus solfataricus [Huang 2005b]
- 80 °C (pH 8.0, 20 h, about 40% loss of activity); Bacillus amyloliquefaciens [Lee 2008]
- 80 °C (presence of 96%, plus 0.1% H2SO4, half-life 4.5 min); Thermotoga maritima [Chong 2014a]
- 80 °C (presence of 96%glycerol, plus 0.1% H2SO4, half-life 4.5 min); Trichoderma longibrachiatum [Chong 2014a]
- 80 °C (purified recombinant His-tagged enzyme, 61.3% activity remaining after 60 min, half-life of endoxylanase activity is 80 min, 18% activity remaining after 120 min); Thermochaetoides thermophila [Hua 2018]
- 80 °C (purified recombinant His-tagged enzyme, at least 91.4% activity remains after 1 h); Fomitopsis palustris [Cha 2018]
- 80 °C (purified recombinant enzyme, completely stable for 1 h, and 90% activity remaining after 2 h); Saccharolobus shibatae [Boyce 2018]
- 80 °C (recombinant enzyme NMgh45, 90% activity remains after 2 h); uncultured bacterium [Zhao 2018]
- 80 °C (stable for 1 h); Thermoascus aurantiacus [Dave 2015]
- 80 °C (stable up to); Bacillus sp. (in: Bacteria) [Saleem 2008]
- 80 °C (stable up to 8 h); Thermotoga petrophila [Ul Haq 2015]
- 80 °C (t1/2: 12 min, fusion enzyme (EG-M-Xyn) of endoglucanase (cellulase) from Teleogryllus emma and xylanase from Thermomyces lanuginosus, endoglucanase activity); Teleogryllus emma [Chen 2018b]
- 80 °C (t1/2: 63 min, fusion enzyme (EG-M-Xyn) of endoglucanase (cellulase) from Teleogryllus emma and xylanase from Thermomyces lanuginosus, xylanase activity); Teleogryllus emma [Chen 2018b]
- 80.9 °C (melting temperature of enzyme MtGH45); Thermothelomyces thermophilus [Berto 2019]
- 81.4 °C (denaturation temperature); uncultured bacterium [Okano 2015]
- 83 °C (chimeric construct C10, 10 min, 50% loss of activity); Geobacillus sp., Bacillus subtilis [Chang 2016]
- 84 °C (melting temperature, mutant G4C/A72C/N54C/P191C/T243C/A375C); Rasamsonia emersonii [Voutilainen 2010]
- 85 °C (half-life 8 h, both wild-type and mutant Y61G); Thermotoga maritima [Cheng 2012]
- 85 °C (purified recombinant enzyme, completely stable for 1 h, and 84% activity remaining after 2 h); Saccharolobus shibatae [Boyce 2018]
- 85 °C (stable up to); Thermotoga maritima [Rahman 2002]
- 87 °C (T1/2 of the recombinant deglycosylated wild-type enzyme); Rasamsonia emersonii [Zheng 2018]
- 88 °C (melting temperature); Dictyoglomus turgidum [Fusco 2018]
- 90 °C (20 min, about 90% loss of acfivity); Bacillus sp. (in: Bacteria) [Kim 2005]
- 90 °C (24 h incubation, complete loss of activity); Haloarcula sp. [Li 2013a]
- 90 °C (40 min, enzyme retains about 28% of its initial activity, endoglucanase activity); Thermochaetoides thermophila [Hua 2018]
- 90 °C (5 min, 87% residiual activity); Thermotoga maritima, Trichoderma longibrachiatum [Chong 2014a]
- 90 °C (5 min, aqueous buffer, 87% residual activity, acidified (0.1% (w/w) H2SO4) glycerol or glycerol, 80% residual activity, acidified ethylene glycol, 36% residual activity); Trichoderma longibrachiatum [Chong 2014b]
- 90 °C (5 min, aqueous buffer, 87% residual activity, acidified (0.1% (w/w) H2SO4) glycerol, 35% residual activity, acidified ethylene glycol, 36% residual activity); Thermotoga maritima [Chong 2014b]
- 90 °C (60 min, enzyme retains about 30% of its initial activity, xylanase ativity); Thermochaetoides thermophila [Hua 2018]
- 90 °C (CBH6A and EgGH45, 47% activity for 10 min); Phialophora sp. CGMCC 3328 [Zhao 2012]
- 90 °C (enzyme is able to sustain 50% of its activity when heated at 90°C for 5 h); Aspergillus aculeatus [Naika 2007]
- 90 °C (enzyme retains approximately 50% of its maximum activity after incubating at 90°C for 1 h); Cryptococcus sp. S-2 [Thongekkaew 2008]
- 90 °C (half-life 60 min); Thermothelomyces thermophilus [Phadtare 2017]
- 90 °C (half-life 7 min); Thermochaetoides thermophila [Li 2003b]
- 90 °C (half-life: 180 min); Saccharolobus solfataricus [Girfoglio 2012]
- 90 °C (half-life: 4 h); Aquifex aeolicus [Kim 2000]
- 90 °C (half-life: 7 min); Thermochaetoides thermophila [Li 2003a]
- 90 °C (pH 4.5, 100 min, 50% loss of activity); Saccharolobus solfataricus [Klose 2012]
- 90 °C (pH 4.5, 100 min, 50% residual activity); Saccharolobus solfataricus [Klose 2012]
- 90 °C (purified recombinant His-tagged enzyme, half-life of endoxylanase activity is 30 min, 20% activity remaining after 60 min, after 120 min); Thermochaetoides thermophila [Hua 2018]
- 90 °C (recombinant enzyme NMgh45, 68% activity remains after 1 h, 40% after 2 h); uncultured bacterium [Zhao 2018]
- 90 °C (t1/2: 12 min, fusion enzyme (EG-M-Xyn) of endoglucanase (cellulase) from Teleogryllus emma and xylanase from Thermomyces lanuginosus, endoglucanase activity); Teleogryllus emma [Chen 2018b]
- 90 °C (t1/2: 20 min, fusion enzyme (EG-M-Xyn) of endoglucanase (cellulase) from Teleogryllus emma and xylanase from Thermomyces lanuginosus, xylanase activity); Teleogryllus emma [Chen 2018b]
- 90-100 °C (CMCase, 60 min, complete inactivation); Bacillus sp. (in: Bacteria), Geobacillus sp. [Rastogi 2010]
- 95 °C (5 min, inactivation); Humicola insolens [Hayashida 1988]
- 95 °C (carboxymethylcellulase activity, 5 min, 45% residual activity); Humicola insolens [Hayashida 1980]
- 95 °C (half-life 40 min, both wild-type and mutant Y61G); Thermotoga maritima [Cheng 2012]
- 95 °C (half-life: 40 h); Pyrococcus furiosus [Bauer 1999]
- 95 °C (half-life: 53 min); Saccharolobus solfataricus [Maurelli 2008]
- 95 °C (pH 1.8, rapid inactivation); Saccharolobus solfataricus [Huang 2005a]
- 95-96 °C (Tm-value for mutant enzymes C106A/C159A/C372A/C412A, C106A/C159A and C372A/C412A); Pyrococcus horikoshii [Kang 2007a]
- 97 °C (3 h, 20% loss of activity); Pyrococcus horikoshii [Ando 2002]
- 97 °C (half-life: 6.6 min); Thermotoga petrophila [Ul Haq 2015]
- 98 °C (half-life: 2.73 min); Thermotoga petrophila [Ul Haq 2015]
- 99 °C (half-life: 1.85 min); Thermotoga petrophila [Ul Haq 2015]

Stability:
- 2-mercaptoethanol, dithiothreitol, glutathione and cysteine-HCl stabilize; Ruminococcus albus [Watanabe 1992]
- about 60% of residual activity in presence of all commercial detergents tested; Thermoascus aurantiacus [Dave 2015]
- dilute solutions, at 4°C, stable for several days; Thermoascus aurantiacus [Shepherd 1988]
- enzyme activity is maintained above 80% when the salt (NaCl) concentration is 3.0 M; uncultured bacterium [Zhao 2021]
- enzyme is stable to incubation with hydrogen peroxide; Salipaludibacillus agaradhaerens [Hirasawa 2006]
- enzyme retains 75% of its original activity after immobilization in calcium alginate beads; Trichoderma reesei [Busto 1998]
- halostable, the enzyme retains more than 80% activity after incubation with 1030% NaCl for 24 h; Haloarcula sp. [Li 2013a]
- high salt stability, the enzyme retained 86-87% activity after incubation with 3 M NaCl, 3 M RbCl or 4 M KCl for 20 h; unidentified microorganism [Voget 2006]
- MgCl2 slightly enhances thermal stability; Acetivibrio thermocellus [Romaniec 1992]
- not attacked by exopeptidases under nondenaturing conditions, pronounced decrease in activity after treatment with endopeptidases; Penicillium chrysogenum [Eriksson 1968]
- stable to freezing and thawing; Streptomyces reticuli [Wachinger 1989]
- stable up to 8% NaCl for 1 h, 10% NaCl, 95% residual activity; Thermoascus aurantiacus [Dave 2015]
- strong resistance to anionic surfactants; Beltraniella portoricensis [Baba 2005]
- the enzyme is very strongly protease resistant, not affected by 2.5 mg/ml savinase, 250 mg/l proteinase K, 250 mg/l pronase E, and 2.5 mg/ml trypsin in 50 mM Tris buffer, pH 7.5, after 3 days. 70% loss of activity after incubation with savinase for 2 weeks; Aspergillus niger [Akiba 1995]
- the enzyme tolerates high salt concentrations, with 49.5% residual activity in the presence of 2.4 M NaCl, and 46.5% residual activity in the presence of 2.4 M CaCl2; Saccharolobus solfataricus [Klose 2012]
- under optimum conditions the enzyme shows significantly higher ionic liquid 1-ethyl-3-methylimidazolium acetate tolerance than the Trichoderma viride cellulase; Thermotoga maritima, Pyrococcus horikoshii [Datta 2010]

References:
[Shepherd 1988] Shepherd, M.G.; Cole, A.L.; Tong, C.C. Cellulases from Thermoascus aurantiacus (1988), Methods Enzymol., 160, 300-307.
[Hayashida 1988] Hayashida, S.; Ohta, K.; Mo, K. Cellulases of Humicola insolens and Humicola grisea (1988), Methods Enzymol., 160, 323-332.
[Mori 1992] Mori, Y. Purification and characterization of an endoglucanase from the cellulosomes (multicomponent cellulase complexes) of Clostridium thermocellum (1992), Biosci. Biotechnol. Biochem., 56, 1198-1203.
[Wachinger 1989] Wachinger, G.; Bronnenmeier, K.; Staudenbauer, W.L.; Schrempf, H. Identification of mycelium-associated cellulase from Streptomyces reticuli (1989), Appl. Environ. Microbiol., 55, 2653-2657.
[Coughlan 1988b] Coughlan, M.P.; Moloney, A.P. Isolation of 1,4-beta-D-glucan 4-glucanohydrolase of Talaromyces emersonii (1988), Methods Enzymol., 160, 363-368.
[Okada 1988] Okada, G. Cellulase of Aspergillus niger (1988), Methods Enzymol., 160, 259-264.
[Okada 1985] Okada, G. Purification and properties of a cellulase from Aspergillus niger (1985), Agric. Biol. Chem., 49, 1257-1265.
[Kanda 1976] Kanda, T.; Wakabayashi, K.; Nisizawa, K. Purification and properties of an endo-cellulase of avicelase type from Irpex lacteus (Polyporus tulipiferae) (1976), J. Biochem., 79, 977-988.
[Matsumoto 1974] Matsumoto, K.; Endo, Y.; Tamiya, N.; Kano, M.; Miyauchi, K.; Abe, J. Studies on cellulase produced by the phytopathogens. Purification and enzymatic properties of cellulase of Fusarium moniliforme (1974), J. Biochem., 76, 563-572.
[Busto 1998] Busto, M.D.; Ortega, N.; Perez-Mateos, M. Characterization of microbial endo-beta-glucanase immobilized in alginate beads (1998), Acta Biotechnol., 18, 189-200.
[Eriksson 1968] Eriksson, K.E.; Pettersson, G. Studies on cellulolytic enzymes. V. Some structural properties of the cellulase from Penicillium notatum (1968), Arch. Biochem. Biophys., 124, 160-166.
[Watanabe 1992] Watanabe, Y.; Moriyama, R.; Matsuda, T.; Shimizu, S.; Ohmiya, K. Purification and properties of the endo-1,4-beta-glucanase III from Ruminococcus albus (1992), J. Ferment. Bioeng., 73, 54-57.
[Kim 1995] Kim, C.H. Characterization and substrate specificity of an endo-beta-1,4-D-glucanase I (avicelase I) from an extracellular multienzyme complex of Bacillus circulans (1995), Appl. Environ. Microbiol., 61, 959-965.
[Akiba 1995] Akiba, S.; Kimura, Y.; Yamamoto, K.; Kumagai, H. Purification and characterization of a protease-resistant cellulase from Aspergillus niger (1995), J. Ferment. Bioeng., 79, 125-130.
[Romaniec 1992] Romaniec, M.P.M.; Fauth, U.; Kobayashi, T.; Huskisson, N.S.; Barker, P.J.; Demain, A.L. Purification and characterization of a new endoglucanase from Clostridium thermocellum (1992), Biochem. J., 283, 69-73.
[Kim 2000] Kim, J.O.; Park, S.R.; Lim, W.J.; Ryu, S.K.; Kim, M.K.; An, C.L.; Cho, S.J.; Park, Y.W.; Kim, J.H.; Yun, H.D. Cloning and characterization of thermostable endoglucanase (Cel8Y) from the hyperthermophilic Aquifex aeolicus VF5 (2000), Biochem. Biophys. Res. Commun., 279, 420-426.
[Li 2003a] Li, D.C.; Lu, M.; Li, Y.L.; Lu, J. Purification and characterization of an endocellulase from the thermophilic fungus Chaetomium thermophilum CT2 (2003), Enzyme Microb. Technol., 33, 932-937.
[Rahman 2002] Rahman, M.; Bhuiyan, S.H.; Nirasawa, S.; Kitaoka, M.; Hayashi, K. Characterization of an endo-beta-1,4-glucanase of Thermotoga maritima expressed in Escherichia coli (2002), J. Appl. Glycosci., 49, 487-495.
[Zhou 2004] Zhou, W.; Irwin, D.C.; Escovar-Kousen, J.; Wilson, D.B. Kinetic studies of Thermobifida fusca Cel9A active site mutant enzymes (2004), Biochemistry, 43, 9655-9663.
[Baba 2005] Baba, Y.; Shimonaka, A.; Koga, J.; Murashima, K.; Kubota, H.; Kono, T. Purification and characterization of a new endo-1,4-beta-D-glucanase from Beltraniella portoricensis (2005), Biosci. Biotechnol. Biochem., 69, 1198-1201.
[Kim 2005] Kim, J.Y.; Hur, S.H.; Hong, J.H. Purification and characterization of an alkaline cellulase from a newly isolated alkalophilic Bacillus sp. HSH-810 (2005), Biotechnol. Lett., 27, 313-316.
[Hirasawa 2006] Hirasawa, K.; Uchimura, K.; Kashiwa, M.; Grant, W.D.; Ito, S.; Kobayashi, T.; Horikoshi, K. Salt-activated endoglucanase of a strain of alkaliphilic Bacillus agaradhaerens (2006), Antonie van Leeuwenhoek, 89, 211-219.
[Lee 2008] Lee, Y.J.; Kim, B.K.; Lee, B.H.; Jo, K.I.; Lee, N.K.; Chung, C.H.; Lee, Y.C.; Lee, J.W. Purification and characterization of cellulase produced by Bacillus amyoliquefaciens DL-3 utilizing rice hull (2008), Biores. Technol., 99, 378-386.
[Kang 2007a] Kang, H.J.; Uegaki, K.; Fukada, H.; Ishikawa, K. Improvement of the enzymatic activity of the hyperthermophilic cellulase from Pyrococcus horikoshii (2007), Extremophiles, 11, 251-256.
[Naika 2007] Naika, G.S.; Kaul, P.; Prakash, V. Purification and characterization of a new endoglucanase from Aspergillus aculeatus (2007), J. Agric. Food Chem., 55, 7566-7572.
[Voget 2006] Voget, S.; Steele, H.L.; Streit, W.R. Characterization of a metagenome-derived halotolerant cellulase (2006), J. Biotechnol., 126, 26-36.
[Wonganu 2008] Wonganu, B.; Pootanakit, K.; Boonyapakron, K.; Champreda, V.; Tanapongpipat, S.; Eurwilaichitr, L. Cloning, expression and characterization of a thermotolerant endoglucanase from Syncephalastrum racemosum (BCC18080) in Pichia pastoris (2008), Protein Expr. Purif., 58, 78-86.
[Lin 2009] Lin, L.; Meng, X.; Liu, P.; Hong, Y.; Wu, G.; Huang, X.; Li, C.; Dong, J.; Xiao, L.; Liu, Z. Improved catalytic efficiency of endo-beta-1,4-glucanase from Bacillus subtilis BME-15 by directed evolution (2009), Appl. Microbiol. Biotechnol., 82, 671-679.
[Maurelli 2008] Maurelli, L.; Giovane, A.; Esposito, A.; Moracci, M.; Fiume, I.; Rossi, M.; Morana, A. Evidence that the xylanase activity from Sulfolobus solfataricus Oalpha is encoded by the endoglucanase precursor gene (sso1354) and characterization of the associated cellulase activity (2008), Extremophiles, 12, 689-700.
[Li 2008b] Li, W.; Zhang, W.W.; Yang, M.M.; Chen, Y.L. Cloning of the thermostable cellulase gene from newly isolated Bacillus subtilis and its expression in Escherichia coli (2008), Mol. Biotechnol., 40, 195-201.
[Thongekkaew 2008] Thongekkaew, J.; Ikeda, H.; Masaki, K.; Iefuji, H. An acidic and thermostable carboxymethyl cellulase from the yeast Cryptococcus sp. S-2: purification, characterization and improvement of its recombinant enzyme production by high cell-density fermentation of Pichia pastoris (2008), Protein Expr. Purif., 60, 140-146.
[Saleem 2008] Saleem, M.; Akhtar, M.S.; Yasmin, R.; Zahid, M.; Malik, N.N.; Afzal, M.; Rajoka, M.I. Production, purification and characterization of beta-1,4-endoglucanase from a novel bacterial strain CTP-09 of a Bacillus sp (2008), Protein Pept. Lett., 15, 402-410.
[Rastogi 2010] Rastogi, G.; Bhalla, A.; Adhikari, A.; Bischoff, K.M.; Hughes, S.R.; Christopher, L.P.; Sani, R.K. Characterization of thermostable cellulases produced by Bacillus and Geobacillus strains (2010), Biores. Technol., 101, 8798-8806.
[Bose 2011] Bose, S.; Barnes, C.A.; Petrich, J.W. Enhanced stability and activity of cellulase in an ionic liquid and the effect of pretreatment on cellulose hydrolysis (2011), Biotechnol. Bioeng., 109, 434-443.
[Bauer 1999] Bauer, M.W.; Driskill, L.E.; Callen, W.; Snead, M.A.; Mathur, E.J.; Kelly, R.M. An endoglucanase, EglA, from the hyperthermophilic archaeon Pyrococcus furiosus hydrolyzes beta-1,4 bonds in mixed-linkage (1-->3),(1-->4)-beta-D-glucans and cellulose (1999), J. Bacteriol., 181, 284-290.
[Girfoglio 2012] Girfoglio, M.; Rossi, M.; Cannio, R. Cellulose degradation by Sulfolobus solfataricus requires a cell-anchored endo-beta-1-4-glucanase (2012), J. Bacteriol., 194, 5091-5100.
[Ando 2002] Ando, S.; Ishida, H.; Kosugi, Y.; Ishikawa, K. Hyperthermostable endoglucanase from Pyrococcus horikoshii (2002), Appl. Environ. Microbiol., 68, 430-433.
[Huang 2005a] Huang, Y.; Krauss, G.; Cottaz, S.; Driguez, H.; Lipps, G. A highly acid-stable and thermostable endo-beta-glucanase from the thermoacidophilic archaeon Sulfolobus solfataricus (2005), Biochem. J., 385, 581-588.
[Klose 2012] Klose, H.; Röder, J.; Girfoglio, M.; Fischer, R.; Commandeur, U. Hyperthermophilic endoglucanase for in planta lignocellulose conversion (2012), Biotechnol. Biofuels, 5, 63.
[Li 2013a] Li, X.; Yu, H.Y. Characterization of a halostable endoglucanase with organic solvent-tolerant property from Haloarcula sp. G10 (2013), Int. J. Biol. Macromol., 62, 101-106.
[Kupski 2014] Kupski, L.; Pagnussatt, F.A.; Buffon, J.G.; Furlong, E.B. Endoglucanase and total cellulase from newly isolated Rhizopus oryzae and Trichoderma reesei: production, characterization, and thermal stability (2014), Appl. Biochem. Biotechnol., 172, 458-468.
[Cheng 2012] Cheng, Y.; Ko, T.; Huang, J.; Wu, T.; Lin, C.; Luo, W.; Li, Q.; Ma, Y.; Huang, C.; Wang, A.; Liu, J.; Guo, R. Enhanced activity of Thermotoga maritima cellulase 12A by mutating a unique surface loop (2012), Appl. Microbiol. Biotechnol., 95, 661-669.
[Wang 2014] Wang, K.; Luo, H.; Bai, Y.; Shi, P.; Huang, H.; Xue, X.; Yao, B. A thermophilic endo-1,4-beta-glucanase from Talaromyces emersonii CBS394.64 with broad substrate specificity and great application potentials (2014), Appl. Microbiol. Biotechnol., 98, 7051-7060.
[Rawat 2012] Rawat, R.; Tewari, L. Purification and characterization of an acidothermophilic cellulase enzyme produced by Bacillus subtilis strain LFS3 (2012), Extremophiles, 16, 637-644.
[Boyce 2015] Boyce, A.; Walsh, G. Characterisation of a novel thermostable endoglucanase from Alicyclobacillus vulcanalis of potential application in bioethanol production (2015), Appl. Microbiol. Biotechnol., 99, 7515-7525.
[Chong 2014a] Chong, B.F.; Harrison, M.D.; OHara, I.M. Stability of endoglucanases from mesophilic fungus and thermophilic bacterium in acidified polyols (2014), Enzyme Microb. Technol., 61-62, 55-60.
[Kadowaki 2015] Kadowaki, M.A.; Camilo, C.M.; Muniz, A.B.; Polikarpov, I. Functional characterization and low-resolution structure of an endoglucanase Cel45A from the filamentous fungus Neurospora crassa OR74A: thermostable enzyme with high activity toward lichenan and beta-glucan (2015), Mol. Biotechnol., 57, 574-588.
[Zhang 2015b] Zhang, J.; Shi, H.; Xu, L.; Zhu, X.; Li, X. Site-directed mutagenesis of a hyperthermophilic endoglucanase Cel12B from Thermotoga maritima based on rational design (2015), PLoS ONE, 10, e0133824.
[Chang 2016] Chang, C.J.; Lee, C.C.; Chan, Y.T.; Trudeau, D.L.; Wu, M.H.; Tsai, C.H.; Yu, S.M.; Ho, T.H.; Wang, A.H.; Hsiao, C.D.; Arnold, F.H.; Chao, Y.C. Exploring the mechanism responsible for cellulase thermostability by structure-guided recombination (2016), PLoS ONE, 11, e0147485.
[Okano 2015] Okano, H.; Kanaya, E.; Ozaki, M.; Angkawidjaja, C.; Kanaya, S. Structure, activity, and stability of metagenome-derived glycoside hydrolase family 9 endoglucanase with an N-terminal Ig-like domain (2015), Protein Sci., 24, 408-419.
[Zhao 2015] Zhao, C.; Lu, X.; Deng, Y.; Huang, Y.; Liu, B. Purification and characterization of thermostable cellulase from consortium XM70 in terrestrial hot spring with sugarcane bagasse (2015), Trop. J. Pharm. Res., 14, 591-598.
[Moloney 1985] Moloney, A. P.; McCrae, S. I.; Wood, T. M.; Coughlan, M. P. Isolation and characterization of 1,4-beta-D-glucan glucanohydrolases of Talaromyces emersonii (1985), Biochem. J., 225, 365-374.
[Zhao 2012] Zhao, J.; Shi, P.; Li, Z.; Yang, P.; Luo, H., Bai, Y., Wang, Y.; Yao, B. Two neutral thermostable cellulases from Phialophora sp. G5 act synergistically in the hydrolysis of filter paper (2012), Bioresour. Technol., 121, 404-410.
[Raza 2009] Raza, M.; Shafiq-Ur-Rehma, S. Production and characterization of endo-beta-1,4-glucanase from thermophilic fungus (2009), Afr. J. Biotechnol., 8, 3297-3302 .
[Hayashida 1980] Hayashida, S.; Yoshioka, H. Production and purification of thermostable cellulases from Humicola insolens YH-8 (1980), Agric. Biol. Chem., 44, 1721-1728 .
[Huang 2005b] Huang, Y.; Krauss, G.; Cottaz, S.; Driguez, H.; Lipps, G. A highly acid-stable and thermostable endo-beta-glucanase from the thermoacidophilic archaeon Sulfolobus solfataricus (2005), Biochem. J., 15, 581-588 .
[Dave 2015] Dave, B.; Sudhir, A.; Subramanian, R. Purification and properties of an endoglucanase from Thermoascus aurantiacus (2015), Biotechnol. Rep., 6, 85-90 .
[Li 2003b] Li, D.; Lu, M.; Li, Y.; Lu, J. Purification and characterization of an endocellulase from the thermophilic fungus Chaetomium thermophilum CT2 (2003), Enzyme Microb. Technol., 33, 932-937 .
[Miettinen-Oinonen 2004b] Miettinen-Oinonen, A.; Londesborough, J.; Joutsjoki, V.; Lantto, R.; Vehmaanpera, J. Three cellulases from Melanocarpus albomyces for textile treatment at neutral pH (2004), Enzyme Microb. Technol., 34, 332-341 .
[Chong 2014b] Chong, B.; Harrison, M.; OHara, I. Stability of endoglucanases from mesophilic fungus and thermophilic bacterium in acidified polyols (2014), Enzyme Microb. Technol., 61-62, 55-60 .
[Voutilainen 2010] Voutilainen, S.; Murray, P.; Tuohy, M.; Koivula, A. Expression of Talaromyces emersonii cellobiohydrolase Cel7A in Saccharomyces cerevisiae and rational mutagenesis to improve its thermostability and activity (2010), Protein Eng. Des. Sel., 23, 69-79 .
[Deep 2016] Deep, K.; Poddar, A.; Das, S. Cloning, overexpression, and characterization of halostable, solvent-tolerant novel beta-endoglucanase from a marine bacterium Photobacterium panuliri LBS5T (DSM 27646T) (2016), Appl. Biochem. Biotechnol., 178, 695-709 .
[Gao 2017] Gao, J.; Huang, J.W.; Li, Q.; Liu, W.; Ko, T.P.; Zheng, Y.; Xiao, X.; Kuo, C.J.; Chen, C.C.; Guo, R.T. Characterization and crystal structure of a thermostable glycoside hydrolase family 45 1,4-beta-endoglucanase from Thielavia terrestris (2017), Enzyme Microb. Technol., 99, 32-37 .
[Fusco 2018] Fusco, F.A.; Ronca, R.; Fiorentino, G.; Pedone, E.; Contursi, P.; Bartolucci, S.; Limauro, D. Biochemical characterization of a thermostable endomannanase/endoglucanase from Dictyoglomus turgidum (2018), Extremophiles, 22, 131-140 .
[Datta 2010] Datta, S.; Holmes, B.; Park, J.; Chen, Z.; Dibble, D.; Hadi, M.; Blanch, H.; Simmons, B.; Sapra, R. Ionic liquid tolerant hyperthermophilic cellulases for biomass pretreatment and hydrolysis (2010), Green Chem., 12, 338-345 .
[Phadtare 2017] Phadtare, P.; Joshi, S.; Satyanarayana, T. Recombinant thermo-alkali-stable endoglucanase of Myceliopthora thermophila BJA (rMt-egl) Biochemical characteristics and applicability in enzymatic saccharification of agro-residues (2017), Int. J. Biol. Macromol., 104, 107-116 .
[Zhou 2017] Zhou, Q.; Ji, P.; Zhang, J.; Li, X.; Han, C. Characterization of a novel thermostable GH45 endoglucanase from Chaetomium thermophilum and its biodegradation of pectin (2017), J. Biosci. Bioeng., 124, 271-276 .
[Ul Haq 2015] Ul Haq, I.; Muneer, B.; Hussain, Z.; Khan, M.; Afzal, S.; Majeed, S.; Akram, F.; Akmal, S. Thermodynamic and saccharification analysis of cloned GH12 endo-1,4-beta-glucanase from Thermotoga petrophila in a mesophilic host (2015), Protein Pept. Lett., 22, 785-794 .
[Zheng 2018] Zheng, F.; Vermaas, J.; Zheng, J.; Wang, Y.; Tu, T.; Wang, X.; Xie, X.; Yao, B.; Beckham, G.; Luo, H. Activity and thermostability of GH5 endoglucanase chimeras from mesophilic and thermophilic parents (2018), Appl. Environ. Microbiol., 85, e02079-18 .
[Cha 2018] Cha, J.H.; Yoon, J.J.; Cha, C.J. Functional characterization of a thermostable endoglucanase belonging to glycoside hydrolase family 45 from Fomitopsis palustris (2018), Appl. Microbiol. Biotechnol., 102, 6515-6523 .
[Suleiman 2019] Suleiman, M.; Schroeder, C.; Klippel, B.; Schaefers, C.; Krueger, A.; Antranikian, G. Extremely thermoactive archaeal endoglucanase from a shallow marine hydrothermal vent from Vulcano Island (2019), Appl. Microbiol. Biotechnol., 103, 1267-1274 .
[Nath 2019] Nath, P.; Dhillon, A.; Kumar, K.; Sharma, K.; Jamaldheen, S.B.; Moholkar, V.S.; Goyal, A. Development of bi-functional chimeric enzyme (CtGH1-L1-CtGH5-F194A) from endoglucanase (CtGH5) mutant F194A and ?-1,4-glucosidase (CtGH1) from Clostridium thermocellum with enhanced activity and structural integrity (2019), Biores. Technol., 282, 494-501 .
[Berto 2019] Berto, G.L.; Velasco, J.; Tasso Cabos Ribeiro, C.; Zanphorlin, L.M.; Noronha Domingues, M.; Tyago Murakami, M.; Polikarpov, I.; de Oliveira, L.C.; Ferraz, A.; Segato, F. Functional characterization and comparative analysis of two heterologous endoglucanases from diverging subfamilies of glycosyl hydrolase family 45 (2019), Enzyme Microb. Technol., 120, 23-35 .
[Chen 2018b] Chen, C.C.; Gao, G.J.; Kao, A.L.; Tsai, Z.C. Bi-functional fusion enzyme (EG-M-Xyn)EG-M-Xyn displaying endoglucanase and xylanase activities and its utility in improving lignocellulose degradation (2018), Int. J. Biol. Macromol., 111, 722-729 .
[Hua 2018] Hua, C.; Li, W.; Han, W.; Wang, Q.; Bi, P.; Han, C.; Zhu, L. Characterization of a novel thermostable GH7 endoglucanase from Chaetomium thermophilum capable of xylan hydrolysis (2018), Int. J. Biol. Macromol., 117, 342-349 .
[Zhao 2018] Zhao, J.; Guo, C.; Zhang, L.; Tian, C. Biochemical and functional characterization of a novel thermoacidophilic, heat and halo-ionic liquids tolerant endo-beta-1,4-glucanase from saline-alkaline lake soil microbial metagenomic DNA (2018), Int. J. Biol. Macromol., 118, 1035-1044 .
[Bashirova 2019] Bashirova, A.; Pramanik, S.; Volkov, P.; Rozhkova, A.; Nemashkalov, V.; Zorov, I.; Gusakov, A.; Sinitsyn, A.; Schwaneberg, U.; Davari, M.D. Disulfide bond engineering of an endoglucanase from Penicillium verruculosum to improve its thermostability (2019), Int. J. Mol. Sci., 20, E1602 .
[Boyce 2018] Boyce, A.; Walsh, G. Expression and characterisation of a thermophilic endo-1,4-beta-glucanase from Sulfolobus shibatae of potential industrial application (2018), Mol. Biol. Rep., 45, 2201-2211 .
[Jensen 2018] Jensen, M.S.; Fredriksen, L.; MacKenzie, A.K.; Pope, P.B.; Leiros, I.; Chylenski, P.; Williamson, A.K.; Christopeit, T.; Ostby, H.; Vaaje-Kolstad, G.; Eijsink, V.G.H. Discovery and characterization of a thermostable two-domain GH6 endoglucanase from a compost metagenome (2018), PLoS ONE, 13, e0197862 .
[Zhao 2021] Zhao, X.; Liu, L.; Deng, Z.; Liu, S.; Yun, J.; Xiao, X.; Li, H. Screening, cloning, enzymatic properties of a novel thermostable cellulase enzyme, and its potential application on water hyacinth utilization (2021), Int. Microbiol., 24, 337-349.